N-(2-cyclohexyloxy-4-nitrophenyl)methanesulfonamide
Xenopus laevis, Comparative Toxicogenomics Database, MeSH C080955

Interactions in context:
- [N-(2-cyclohexyloxy-4-nitrophenyl)methanesulfonamide results in decreased activity of PTGS2 protein] inhibits the reaction [Progesterone results in increased chemical synthesis of Dinoprost] (PMID 18555068)
- [N-(2-cyclohexyloxy-4-nitrophenyl)methanesulfonamide results in decreased activity of PTGS2 protein] which results in decreased susceptibility to Progesterone (PMID 18555068)
